MNXR154322: Acyl-CoA: diacylglycerol acyltransferase (16:0/16:1(9Z)/16:0)

Reaction: 1,2-Diacyl-sn-glycerol(16:0/16:1(9Z)) (MNXM1091511) + hexadecanoyl-CoA (MNXM1106160) = Triacylglycerol (16:0/16:1(9Z)/16:0) (MNXM1094176) + CoA (MNXM727276)
Not balanced or not checked.
Compounds:
- 1,2-Diacyl-sn-glycerol(16:0/16:1(9Z)) (MNXM1091511; biggM:12dgr1601619Z)
- hexadecanoyl-CoA (MNXM1106160; chebi:57379), C37H62N7O17P3S, charge -4, SMILES CCCCCCCCCCCCCCCC(=O)SCCNC(=O)CCNC(=O)[C@H](O)C(C)(C)COP(=O)([O-])OP(=O)([O-])OC[C@H]1O[C@@H](N2C=NC3=C2N=CN=C3N)[C@H](O)[C@@H]1OP(=O)([O-])[O-]
- Triacylglycerol (16:0/16:1(9Z)/16:0) (MNXM1094176; biggM:tag1601619Z160)
- CoA (MNXM727276; chebi:57287), C21H32N7O16P3S, charge -4, SMILES CC(C)(COP(=O)([O-])OP(=O)([O-])OC[C@H]1O[C@@H](N2C=NC3=C2N=CN=C3N)[C@H](O)[C@@H]1OP(=O)([O-])[O-])[C@@H](O)C(=O)NCCC(=O)NCCS

The same reaction in each source database:
- BiGG ACOADAGAT_PALM_HDE_PALM_c (Acyl-CoA: diacylglycerol acyltransferase (16:0/16:1(9Z)/16:0)): Coenzyme A + Triacylglycerol (16:0/16:1(9Z)/16:0) = Palmitoyl-CoA (n-C16:0CoA) + 1,2-Diacyl-sn-glycerol(16:0/16:1(9Z))
